Relations of Homo sapiens SLC35G5 in Comparative Toxicogenomics Database, through Pathway Commons

SLC35G5 is affected by 2,3,7,8-tetrachlorodibenzodioxine [PMID 27913140]; Resveratrol [PMID 23557933]; aristolochic acid A [PMID 33212167]; cadmium atom [PMID 35301059]; kojic acid [PMID 16595896].